Data on one enzyme class from the literature (BRENDA)

Substrates and products:
- GDP-glucose + (1,4-beta-D-glucosyl)n -> GDP + (1,4-beta-D-glucosyl)n+1; Vigna radiata var. radiata, Lupinus albus [Flowers 1969, Chambers 1970]

Source tissue:
- seedling; Vigna radiata var. radiata [Flowers 1969, Chambers 1970]

Enzyme: EC 2.4.1.29: cellulose synthase (GDP-forming).
Synonyms: cellulose synthase (GDP-forming), cellulose synthase (guanosine diphosphate-forming), cellulose synthetase, glucosyltransferase, guanosine diphosphoglucose-1,4-beta-glucan, guanosine diphosphoglucose-1,4-beta-glucan glucosyltransferase, guanosine diphosphoglucose-cellulose glucosyltransferase
KEGG pathways: Starch and sucrose metabolism
Protein:
- Lupinus albus, Vigna radiata var. radiata [Flowers 1969, Chambers 1970]

References:
[Flowers 1969] Flowers, H.M.; Batra, K.K.; Kemp, J.; Hassid, W.Z. Biosynthesis of cellulose in vitro from guanosine diphosphate D-glucose with enzymic preparations from Phaseolus aureus (1969), J. Biol. Chem., 244, 4969-4974.
[Chambers 1970] Chambers, J.; Elbein, A.D. Biosynthesis of glucans in mung bean seedlings (1970), Arch. Biochem. Biophys., 138, 620-631.